(4-(4-hydroxy-3-isopropyl-5-(4-nitrophenylethynyl)benzyl)-3,5-dimethylphenoxy)acetic acid
Homo sapiens, Comparative Toxicogenomics Database, MeSH C461658

Interactions in context:
- (4-(4-hydroxy-3-isopropyl-5-(4-nitrophenylethynyl)benzyl)-3,5-dimethylphenoxy)acetic acid inhibits the reaction [Triiodothyronine results in increased expression of CYP24A1 mRNA] (PMID 21815645)
- (4-(4-hydroxy-3-isopropyl-5-(4-nitrophenylethynyl)benzyl)-3,5-dimethylphenoxy)acetic acid inhibits the reaction [Triiodothyronine results in increased expression of G6PC1 mRNA] (PMID 21815645)
- (4-(4-hydroxy-3-isopropyl-5-(4-nitrophenylethynyl)benzyl)-3,5-dimethylphenoxy)acetic acid inhibits the reaction [Triiodothyronine results in increased expression of MMP11 mRNA] (PMID 21815645)
- (4-(4-hydroxy-3-isopropyl-5-(4-nitrophenylethynyl)benzyl)-3,5-dimethylphenoxy)acetic acid inhibits the reaction [Triiodothyronine results in increased expression of PCK1 mRNA] (PMID 21815645)
- (4-(4-hydroxy-3-isopropyl-5-(4-nitrophenylethynyl)benzyl)-3,5-dimethylphenoxy)acetic acid inhibits the reaction [Triiodothyronine results in increased expression of SLC16A6 mRNA] (PMID 21815645)
- (4-(4-hydroxy-3-isopropyl-5-(4-nitrophenylethynyl)benzyl)-3,5-dimethylphenoxy)acetic acid inhibits the reaction [Triiodothyronine results in increased expression of SLC51B mRNA] (PMID 21815645)
- (4-(4-hydroxy-3-isopropyl-5-(4-nitrophenylethynyl)benzyl)-3,5-dimethylphenoxy)acetic acid inhibits the reaction [Triiodothyronine results in increased expression of THRA mRNA] (PMID 12109914)
- (4-(4-hydroxy-3-isopropyl-5-(4-nitrophenylethynyl)benzyl)-3,5-dimethylphenoxy)acetic acid inhibits the reaction [Triiodothyronine results in increased expression of THRB mRNA] (PMID 12109914)
